SynGO synapse annotation of Doc2a
GO-CAM causal activity model. Organism: Mus musculus.
Rationale: null mutant neurons for doc2a/b have 50-80% lower spontaneous release, which can be rescued by acute expression of doc2b. Experimental description: M&M: Doc2 DK mice 2/9/2017 Pim - Overexpressed Doc2b protein was of rat species: "For overexpression of full length rat Doc2b neurons were infected 8-15 h prior to analysis with Semliki particles encoding full length rat Doc2b an....." - I saw no reason to prefer rat (overexpressed protein) over mouse species (DKO animal). Mouse was selected.

Annotated activities:
1. activity of Doc2a [PMID 20150444]
   part of: calcium-dependent activation of synaptic vesicle fusion (occurs in hippocampal formation) [PMID 20150444]
2. activity of Doc2a [PMID 20150444]
   part of: calcium-dependent activation of synaptic vesicle fusion (occurs in cerebellum) [PMID 20150444]

Gene products: Doc2a